One subsystem of iCN718, a genome-scale metabolic model of Acinetobacter baumannii AYE: 3 reactions.

- L-Asparagine [extracellular space] + H+ [extracellular space] => L-Asparagine [cytosol] + H+ [cytosol]. L asparagine reversible transport via proton symport, no gene assigned.
- L-Asparagine [extracellular space] + ATP C10H12N5O13P3 [cytosol] + H2O [cytosol] => ADP C10H12N5O10P2 [cytosol] + L-Asparagine [cytosol] + H+ [cytosol] + Phosphate [cytosol]. L-asparagine transport via ABC system, no gene assigned.
- L-Asparagine [extracellular space] + Sodium [extracellular space] => L-Asparagine [cytosol] + Sodium [cytosol]. L-asparagine transport in via sodium symport, no gene assigned.

Subsystem: ASN transport